Valine, leucine and isoleucine degradation
KEGG reference pathway map00280
Class: Metabolism > Amino acid metabolism

[Leucine degradation, leucine => acetoacetate + acetyl-CoA (module M00036)]
(1) L-Leucine <=> 4-Methyl-2-oxopentanoate. Reaction R01090: L-Leucine + 2-Oxoglutarate <=> 4-Methyl-2-oxopentanoate + L-Glutamate [EC 2.6.1.42, 2.6.1.6, 2.6.1.67]. Catalysed by branched-chain amino acid aminotransferase (ilvE, K00826). Genes: human BCAT1, BCAT2; budding yeast BAT1, BAT2; Arabidopsis BCAT-1, BCAT-2, BCAT7, AT1G50110, BCAT3, ATBCAT-5; E. coli ilvE.
(2) 4-Methyl-2-oxopentanoate + Enzyme N6-(lipoyl)lysine => [Dihydrolipoyllysine-residue (2-methylpropanoyl)transferase] S-(3-methylbutanoyl)dihydrolipoyllysine. Reaction R07601: 4-Methyl-2-oxopentanoate + Thiamin diphosphate <=> 3-Methyl-1-hydroxybutyl-ThPP + CO2 [EC 1.2.4.4]. Catalysed by 2-oxoisovalerate dehydrogenase E1 component subunit alpha (BCKDHA, bkdA1, K00166); 2-oxoisovalerate dehydrogenase E1 component subunit beta (BCKDHB, bkdA2, K00167); 2-oxoisovalerate dehydrogenase E1 component (bkdA, K11381). Genes: human BCKDHA, BCKDHB; Arabidopsis AT1G21400, AT5G09300, AT5G34780, BCDH_BETA1, DIN4. Then: Reaction R07602: 3-Methyl-1-hydroxybutyl-ThPP + Enzyme N6-(lipoyl)lysine <=> [Dihydrolipoyllysine-residue (2-methylpropanoyl)transferase] S-(3-methylbutanoyl)dihydrolipoyllysine + Thiamin diphosphate [EC 1.2.4.4]. Catalysed by 2-oxoisovalerate dehydrogenase E1 component subunit alpha (BCKDHA, bkdA1, K00166); 2-oxoisovalerate dehydrogenase E1 component subunit beta (BCKDHB, bkdA2, K00167); 2-oxoisovalerate dehydrogenase E1 component (bkdA, K11381). Genes: human BCKDHA, BCKDHB; Arabidopsis AT1G21400, AT5G09300, AT5G34780, BCDH_BETA1, DIN4.
(3) [Dihydrolipoyllysine-residue (2-methylpropanoyl)transferase] S-(3-methylbutanoyl)dihydrolipoyllysine => 3-Methylbutanoyl-CoA + Enzyme N6-(dihydrolipoyl)lysine. Reaction R04097: 3-Methylbutanoyl-CoA + Enzyme N6-(dihydrolipoyl)lysine <=> CoA + [Dihydrolipoyllysine-residue (2-methylpropanoyl)transferase] S-(3-methylbutanoyl)dihydrolipoyllysine [EC 2.3.1.168]. Catalysed by 2-oxoisovalerate dehydrogenase E2 component (dihydrolipoyl transacylase) (DBT, bkdB, K09699). Genes: human DBT; Arabidopsis BCE2.
(4) Enzyme N6-(dihydrolipoyl)lysine => Enzyme N6-(lipoyl)lysine. Reaction R07618: Enzyme N6-(dihydrolipoyl)lysine + NAD+ <=> Enzyme N6-(lipoyl)lysine + NADH + H+ [EC 1.8.1.4]. Catalysed by dihydrolipoyl dehydrogenase (DLD, lpd, K00382). Genes: human DLD; budding yeast LPD1; Arabidopsis mtLPD1, LPD1, mtLPD2, AT4G16155; E. coli lpd.
(5) From the product of step 3: 3-Methylbutanoyl-CoA => 3-Methylcrotonyl-CoA. Reaction R04095: 3-Methylbutanoyl-CoA + FAD <=> 3-Methylcrotonyl-CoA + FADH2 [EC 1.3.8.4, 1.3.8.7]. Catalysed by acyl-CoA dehydrogenase (ACADM, acd, K00249); isovaleryl-CoA dehydrogenase (IVD, ivd, K00253). Genes: human ACADM, IVD; Arabidopsis IBR3, IVD.
(6) 3-Methylcrotonyl-CoA => 3-Methylglutaconyl-CoA. Reaction R04138: ATP + 3-Methylcrotonyl-CoA + HCO3- <=> ADP + Orthophosphate + 3-Methylglutaconyl-CoA [EC 6.4.1.4]. Catalysed by 3-methylcrotonyl-CoA carboxylase alpha subunit (MCCC1, accA1, K01968); 3-methylcrotonyl-CoA carboxylase beta subunit (MCCC2, accD1, K01969). Genes: human MCCC1, MCCC2; Arabidopsis MCCA, MCCB.
(7) 3-Methylglutaconyl-CoA <=> (S)-3-Hydroxy-3-methylglutaryl-CoA. Reaction R02085: (S)-3-Hydroxy-3-methylglutaryl-CoA <=> 3-Methylglutaconyl-CoA + H2O [EC 4.2.1.18]. Catalysed by methylglutaconyl-CoA hydratase (AUH, K05607); methylglutaconyl-CoA hydratase (liuC, K13766). Genes: human AUH; Arabidopsis AT4G16800.
(8) (S)-3-Hydroxy-3-methylglutaryl-CoA => Acetoacetate. Reaction R01360: (S)-3-Hydroxy-3-methylglutaryl-CoA <=> Acetyl-CoA + Acetoacetate [EC 4.1.3.4]. Catalysed by hydroxymethylglutaryl-CoA lyase (HMGCL, hmgL, K01640). Genes: human HMGCL, HMGCLL1; Arabidopsis AT2G26800.

[Propanoyl-CoA metabolism, propanoyl-CoA => succinyl-CoA (module M00741)]
(1) Propanoyl-CoA => (S)-Methylmalonyl-CoA. Reaction R01859: ATP + Propanoyl-CoA + HCO3- <=> ADP + Orthophosphate + (S)-Methylmalonyl-CoA [EC 6.4.1.3]. Catalysed by acetyl-CoA/propionyl-CoA carboxylase (K01964); propionyl-CoA carboxylase alpha subunit (PCCA, pccA, K01965); propionyl-CoA carboxylase beta subunit (PCCB, pccB, K01966); acetyl-CoA/propionyl-CoA/long-chain acyl-CoA carboxylase, biotin carboxylase, biotin carboxyl carrier protein (bccA, pccA, K11263); acetyl-CoA/propionyl-CoA carboxylase (K15036); biotin carboxyl carrier protein (K15037); acetyl-CoA/propionyl-CoA carboxylase carboxyl transferase subunit (accD6, K18472); acetyl-CoA/propionyl-CoA carboxylase carboxyl transferase subunit (pccB, K19312); acetyl-CoA/propionyl-CoA carboxylase, PccX subunit (pccX, K22568); propionyl-CoA/long-chain acyl-CoA carboxylase carboxyl transferase subunit (accD5, K27094); acyl-CoA carboxylase epsilon subunit (accE5, accE, K27095). Genes: human PCCA, PCCB.
(2) (S)-Methylmalonyl-CoA <=> (R)-Methylmalonyl-CoA. Reaction R02765: (R)-Methylmalonyl-CoA <=> (S)-Methylmalonyl-CoA [EC 5.1.99.1]. Catalysed by methylmalonyl-CoA/ethylmalonyl-CoA epimerase (MCEE, epi, K05606). Genes: human MCEE.
(3) Reaction R00833: (R)-Methylmalonyl-CoA <=> Succinyl-CoA [EC 5.4.99.2]. Catalysed by methylmalonyl-CoA mutase (MUT, K01847); methylmalonyl-CoA mutase, N-terminal domain (mcmA1, K01848); methylmalonyl-CoA mutase, C-terminal domain (mcmA2, K01849). Genes: human MMUT; E. coli scpA.

[Further reactions]
* L-Leucine <=> 4-Methyl-2-oxopentanoate. Reaction R01088: L-Leucine + H2O + NAD+ <=> 4-Methyl-2-oxopentanoate + Ammonia + NADH + H+ [EC 1.4.1.9]. Catalysed by leucine dehydrogenase (K00263).
* 4-Methyl-2-oxopentanoate => 3-Methylbutanoyl-CoA. Reaction R08566: 4-Methyl-2-oxopentanoate + CoA + 2 Oxidized ferredoxin <=> 3-Methylbutanoyl-CoA + CO2 + 2 Reduced ferredoxin + H+ [EC 1.2.7.7]. Catalysed by 2-oxoisovalerate ferredoxin oxidoreductase alpha subunit (vorA, K00186); 2-oxoisovalerate ferredoxin oxidoreductase beta subunit (vorB, K00187); 2-oxoisovalerate ferredoxin oxidoreductase delta subunit (vorD, K00188); 2-oxoisovalerate/pyruvate ferredoxin oxidoreductase gamma subunit (vorG, porG, K00189).
* 3-Methyl-2-oxobutanoic acid + Thiamin diphosphate => 2-Methyl-1-hydroxypropyl-ThPP. Reaction R07599: 3-Methyl-2-oxobutanoic acid + Thiamin diphosphate <=> 2-Methyl-1-hydroxypropyl-ThPP + CO2 [EC 1.2.4.4]. Catalysed by 2-oxoisovalerate dehydrogenase E1 component subunit alpha (BCKDHA, bkdA1, K00166); 2-oxoisovalerate dehydrogenase E1 component subunit beta (BCKDHB, bkdA2, K00167); 2-oxoisovalerate dehydrogenase E1 component (bkdA, K11381). Genes: human BCKDHA, BCKDHB; Arabidopsis AT1G21400, AT5G09300, AT5G34780, BCDH_BETA1, DIN4.
* Reaction R07600: 2-Methyl-1-hydroxypropyl-ThPP + Enzyme N6-(lipoyl)lysine <=> [Dihydrolipoyllysine-residue (2-methylpropanoyl)transferase] S-(2-methylpropanoyl)dihydrolipoyllysine + Thiamin diphosphate [EC 1.2.4.4]. Catalysed by 2-oxoisovalerate dehydrogenase E1 component subunit alpha (BCKDHA, bkdA1, K00166); 2-oxoisovalerate dehydrogenase E1 component subunit beta (BCKDHB, bkdA2, K00167); 2-oxoisovalerate dehydrogenase E1 component (bkdA, K11381). Genes: human BCKDHA, BCKDHB; Arabidopsis AT1G21400, AT5G09300, AT5G34780, BCDH_BETA1, DIN4.
* (S)-3-Methyl-2-oxopentanoic acid + Thiamin diphosphate => 2-Methyl-1-hydroxybutyl-ThPP. Reaction R07603: (S)-3-Methyl-2-oxopentanoic acid + Thiamin diphosphate <=> 2-Methyl-1-hydroxybutyl-ThPP + CO2 [EC 1.2.4.4]. Catalysed by 2-oxoisovalerate dehydrogenase E1 component subunit alpha (BCKDHA, bkdA1, K00166); 2-oxoisovalerate dehydrogenase E1 component subunit beta (BCKDHB, bkdA2, K00167); 2-oxoisovalerate dehydrogenase E1 component (bkdA, K11381). Genes: human BCKDHA, BCKDHB; Arabidopsis AT1G21400, AT5G09300, AT5G34780, BCDH_BETA1, DIN4.
* Enzyme N6-(lipoyl)lysine + 2-Methyl-1-hydroxybutyl-ThPP => [Dihydrolipoyllysine-residue (2-methylpropanoyl)transferase] S-(2-methylbutanoyl)dihydrolipoyllysine + Thiamin diphosphate. Reaction R07604: 2-Methyl-1-hydroxybutyl-ThPP + Enzyme N6-(lipoyl)lysine <=> [Dihydrolipoyllysine-residue (2-methylpropanoyl)transferase] S-(2-methylbutanoyl)dihydrolipoyllysine + Thiamin diphosphate [EC 1.2.4.4]. Catalysed by 2-oxoisovalerate dehydrogenase E1 component subunit alpha (BCKDHA, bkdA1, K00166); 2-oxoisovalerate dehydrogenase E1 component subunit beta (BCKDHB, bkdA2, K00167); 2-oxoisovalerate dehydrogenase E1 component (bkdA, K11381). Genes: human BCKDHA, BCKDHB; Arabidopsis AT1G21400, AT5G09300, AT5G34780, BCDH_BETA1, DIN4.
* [Dihydrolipoyllysine-residue (2-methylpropanoyl)transferase] S-(2-methylbutanoyl)dihydrolipoyllysine => (S)-2-Methylbutanoyl-CoA + Enzyme N6-(dihydrolipoyl)lysine. Reaction R03174: (S)-2-Methylbutanoyl-CoA + Enzyme N6-(dihydrolipoyl)lysine <=> CoA + [Dihydrolipoyllysine-residue (2-methylpropanoyl)transferase] S-(2-methylbutanoyl)dihydrolipoyllysine [EC 2.3.1.168]. Catalysed by 2-oxoisovalerate dehydrogenase E2 component (dihydrolipoyl transacylase) (DBT, bkdB, K09699). Genes: human DBT; Arabidopsis BCE2.
* (S)-2-Methylbutanoyl-CoA => 2-Methylbut-2-enoyl-CoA. Reaction R03172: (S)-2-Methylbutanoyl-CoA + Acceptor <=> 2-Methylbut-2-enoyl-CoA + Reduced acceptor [EC 1.3.8.1, 1.3.8.5, 1.3.8.7]. Catalysed by butyryl-CoA dehydrogenase (ACADS, bcd, K00248); acyl-CoA dehydrogenase (ACADM, acd, K00249); short-chain 2-methylacyl-CoA dehydrogenase (ACADSB, K09478); short-chain 2-methylacyl-CoA dehydrogenase (acdH, K11410). Genes: human ACADS, ACADM, ACADSB; Arabidopsis IBR3.
* 2-Methylbut-2-enoyl-CoA => (2S,3S)-3-Hydroxy-2-methylbutanoyl-CoA. Reaction R04204: (2S,3S)-3-Hydroxy-2-methylbutanoyl-CoA <=> 2-Methylbut-2-enoyl-CoA + H2O [EC 4.2.1.17]. Catalysed by enoyl-CoA hydratase (paaF, echA, K01692); 3-hydroxyacyl-CoA dehydrogenase / enoyl-CoA hydratase / 3-hydroxybutyryl-CoA epimerase (fadJ, K01782); 3-hydroxyacyl-CoA dehydrogenase / enoyl-CoA hydratase / 3-hydroxybutyryl-CoA epimerase / enoyl-CoA isomerase (fadB, K01825); enoyl-CoA hydratase (ECHS1, K07511); enoyl-CoA hydratase / 3-hydroxyacyl-CoA dehydrogenase / 3,2-trans-enoyl-CoA isomerase (EHHADH, K07514); enoyl-CoA hydratase / long-chain 3-hydroxyacyl-CoA dehydrogenase (HADHA, K07515). Genes: human ECHS1, EHHADH, HADHA; Arabidopsis ECHIA; E. coli paaF, fadJ, fadB.
* (2S,3S)-3-Hydroxy-2-methylbutanoyl-CoA <=> 2-Methylacetoacetyl-CoA. Reaction R04203: (2S,3S)-3-Hydroxy-2-methylbutanoyl-CoA + NAD+ <=> 2-Methylacetoacetyl-CoA + NADH + H+ [EC 1.1.1.178, 1.1.1.35]. Catalysed by 3-hydroxyacyl-CoA dehydrogenase (HADH, K00022); 3-hydroxyacyl-CoA dehydrogenase / enoyl-CoA hydratase / 3-hydroxybutyryl-CoA epimerase (fadJ, K01782); 3-hydroxyacyl-CoA dehydrogenase / enoyl-CoA hydratase / 3-hydroxybutyryl-CoA epimerase / enoyl-CoA isomerase (fadB, K01825); enoyl-CoA hydratase / 3-hydroxyacyl-CoA dehydrogenase / 3,2-trans-enoyl-CoA isomerase (EHHADH, K07514); 3-hydroxyacyl-CoA dehydrogenase / 3-hydroxy-2-methylbutyryl-CoA dehydrogenase (HSD17B10, K08683). Genes: human HADH, EHHADH, HSD17B10; E. coli fadJ, fadB.
* 2-Methylacetoacetyl-CoA => Propanoyl-CoA + Acetyl-CoA. Reaction R00927: Propanoyl-CoA + Acetyl-CoA <=> CoA + 2-Methylacetoacetyl-CoA [EC 2.3.1.16, 2.3.1.9]. Catalysed by acetyl-CoA acyltransferase (fadA, fadI, K00632); acetyl-CoA acyltransferase 2 (ACAA2, K07508); acetyl-CoA acyltransferase (HADHB, K07509); acetyl-CoA acyltransferase 1 (ACAA1, POT1, K07513). Genes: human ACAA2, HADHB, ACAA1; budding yeast POT1; Arabidopsis PKT4, PKT3, KAT5; E. coli fadI, fadA.
* Acetyl-CoA <=> Acetoacetyl-CoA. Reaction R00238: 2 Acetyl-CoA <=> CoA + Acetoacetyl-CoA [EC 2.3.1.16, 2.3.1.9]. Catalysed by acetyl-CoA C-acetyltransferase (ACAT, atoB, K00626); acetyl-CoA acyltransferase (fadA, fadI, K00632); acetyl-CoA acyltransferase 2 (ACAA2, K07508); acetyl-CoA acyltransferase (HADHB, K07509); acetyl-CoA acyltransferase 1 (ACAA1, POT1, K07513). Genes: human ACAT1, ACAT2, ACAA2, HADHB, ACAA1; budding yeast ERG10, POT1; Arabidopsis AACT1, ACAT2, PKT4, PKT3, KAT5; E. coli atoB, yqeF, fadI, fadA.
* Acetyl-CoA + Acetoacetyl-CoA => (S)-3-Hydroxy-3-methylglutaryl-CoA. Reaction R01978: (S)-3-Hydroxy-3-methylglutaryl-CoA + CoA <=> Acetyl-CoA + H2O + Acetoacetyl-CoA [EC 2.3.3.10]. Catalysed by hydroxymethylglutaryl-CoA synthase (HMGCS, K01641). Genes: human HMGCS1, HMGCS2; budding yeast ERG13; Arabidopsis HMGS.
* [Dihydrolipoyllysine-residue (2-methylpropanoyl)transferase] S-(2-methylpropanoyl)dihydrolipoyllysine => 2-Methylpropanoyl-CoA + Enzyme N6-(dihydrolipoyl)lysine. Reaction R02662: 2-Methylpropanoyl-CoA + Enzyme N6-(dihydrolipoyl)lysine <=> CoA + [Dihydrolipoyllysine-residue (2-methylpropanoyl)transferase] S-(2-methylpropanoyl)dihydrolipoyllysine [EC 2.3.1.168]. Catalysed by 2-oxoisovalerate dehydrogenase E2 component (dihydrolipoyl transacylase) (DBT, bkdB, K09699). Genes: human DBT; Arabidopsis BCE2.
* 2-Methylpropanoyl-CoA => 2-Methylprop-2-enoyl-CoA. Reaction R02661: 2-Methylpropanoyl-CoA + Acceptor <=> 2-Methylprop-2-enoyl-CoA + Reduced acceptor [EC 1.3.8.1, 1.3.8.5, 1.3.8.7, 1.3.99.-]. Catalysed by butyryl-CoA dehydrogenase (ACADS, bcd, K00248); acyl-CoA dehydrogenase (ACADM, acd, K00249); short-chain 2-methylacyl-CoA dehydrogenase (ACADSB, K09478); short-chain 2-methylacyl-CoA dehydrogenase (acdH, K11410); isobutyryl-CoA dehydrogenase (ACAD8, K11538). Genes: human ACADS, ACADM, ACADSB, ACAD8; Arabidopsis IBR3.
* 2-Methylprop-2-enoyl-CoA => (S)-3-Hydroxyisobutyryl-CoA. Reaction R04224: 2-Methylprop-2-enoyl-CoA + H2O <=> (S)-3-Hydroxyisobutyryl-CoA [EC 4.2.1.17]. Catalysed by enoyl-CoA hydratase (paaF, echA, K01692); 3-hydroxyacyl-CoA dehydrogenase / enoyl-CoA hydratase / 3-hydroxybutyryl-CoA epimerase (fadJ, K01782); 3-hydroxyacyl-CoA dehydrogenase / enoyl-CoA hydratase / 3-hydroxybutyryl-CoA epimerase / enoyl-CoA isomerase (fadB, K01825); enoyl-CoA hydratase (ECHS1, K07511); enoyl-CoA hydratase / 3-hydroxyacyl-CoA dehydrogenase / 3,2-trans-enoyl-CoA isomerase (EHHADH, K07514); enoyl-CoA hydratase / long-chain 3-hydroxyacyl-CoA dehydrogenase (HADHA, K07515). Genes: human ECHS1, EHHADH, HADHA; Arabidopsis ECHIA; E. coli paaF, fadJ, fadB.
* (S)-3-Hydroxyisobutyryl-CoA => (S)-3-Hydroxyisobutyrate. Reaction R05064: (S)-3-Hydroxyisobutyryl-CoA + H2O <=> CoA + (S)-3-Hydroxyisobutyrate [EC 3.1.2.4]. Catalysed by 3-hydroxyisobutyryl-CoA hydrolase (HIBCH, K05605). Genes: human HIBCH; budding yeast EHD3; Arabidopsis AT1G06550, AT2G30650, AT2G30660, AT3G24360, AT3G60510, AT4G13360, AT4G31810, CHY1.
* (S)-3-Hydroxyisobutyrate <=> (S)-Methylmalonate semialdehyde. Reaction R05066: (S)-3-Hydroxyisobutyrate + NAD+ <=> (S)-Methylmalonate semialdehyde + NADH + H+ [EC 1.1.1.31, 1.1.1.35]. Catalysed by 3-hydroxyisobutyrate dehydrogenase (HIBADH, mmsB, K00020); 3-hydroxyisobutyrate/3-hydroxypropionate dehydrogenase (HPD1, K23146). Genes: human HIBADH; Arabidopsis AT1G71170, AT1G71180, AT4G29120, AT4G20930.
* (S)-Methylmalonate semialdehyde => Methylmalonate. Reaction R03869: (S)-Methylmalonate semialdehyde + NAD+ + H2O <=> Methylmalonate + NADH + H+ [EC 1.2.1.3]. Catalysed by aldehyde dehydrogenase (NAD+) (ALDH, K00128); aldehyde dehydrogenase family 9 member A1 (ALDH9A1, K00149); aldehyde dehydrogenase family 7 member A1 (ALDH7A1, K14085). Genes: human ALDH2, ALDH1B1, ALDH3A2, ALDH9A1, ALDH7A1; budding yeast ALD5, HFD1, ALD3, ALD2, ALD4, ALD6; Arabidopsis ALDH2B7, ALDH3H1, ALDH2B4, ALDH22A1, ALDH3I1, ALDH3F1, ALDH7B4.
* Methylmalonate => (R)-Methylmalonyl-CoA. Reaction R03383: Methylmalonate + CoA + ATP <=> (R)-Methylmalonyl-CoA + AMP + Diphosphate [EC 6.2.1.-]. Catalysed by malonyl-CoA/methylmalonyl-CoA synthetase (ACSF3, K18660); malonyl-CoA/methylmalonyl-CoA synthetase (matB, K18661). Genes: human ACSF3; Arabidopsis AAE13.
* (S)-Methylmalonate semialdehyde => Methylmalonate. Reaction R03871: Methylmalonate + Hydrogen peroxide <=> (S)-Methylmalonate semialdehyde + Oxygen + H2O [EC 1.2.3.1]. Catalysed by aldehyde oxidase (AOX, K00157). Genes: human AOX1.
* 3-Methylcrotonyl-CoA <=> 3-Hydroxyisovaleryl-CoA. Reaction R04137: 3-Hydroxyisovaleryl-CoA <=> 3-Methylcrotonyl-CoA + H2O [EC 4.2.1.17]. Catalysed by enoyl-CoA hydratase (paaF, echA, K01692); 3-hydroxyacyl-CoA dehydrogenase / enoyl-CoA hydratase / 3-hydroxybutyryl-CoA epimerase (fadJ, K01782); 3-hydroxyacyl-CoA dehydrogenase / enoyl-CoA hydratase / 3-hydroxybutyryl-CoA epimerase / enoyl-CoA isomerase (fadB, K01825); enoyl-CoA hydratase (ECHS1, K07511); enoyl-CoA hydratase / 3-hydroxyacyl-CoA dehydrogenase / 3,2-trans-enoyl-CoA isomerase (EHHADH, K07514); enoyl-CoA hydratase / long-chain 3-hydroxyacyl-CoA dehydrogenase (HADHA, K07515). Genes: human ECHS1, EHHADH, HADHA; Arabidopsis ECHIA; E. coli paaF, fadJ, fadB.
* Reaction R10759: 3-Hydroxyisovaleryl-CoA <=> 3-Hydroxyisovalerate.
* Acetoacetate <=> Acetoacetyl-CoA. Reaction R00410: Succinyl-CoA + Acetoacetate <=> Succinate + Acetoacetyl-CoA [EC 2.8.3.5]. Catalysed by 3-oxoacid CoA-transferase (OXCT, K01027); 3-oxoacid CoA-transferase subunit A (scoA, K01028); 3-oxoacid CoA-transferase subunit B (scoB, K01029). Genes: human OXCT1, OXCT2.
* Acetoacetate => Acetoacetyl-CoA. Reaction R01357: ATP + Acetoacetate + CoA <=> AMP + Diphosphate + Acetoacetyl-CoA [EC 6.2.1.16]. Catalysed by acetoacetyl-CoA synthetase (AACS, acsA, K01907). Genes: human AACS.
* (S)-Methylmalonyl-CoA => Methylmalonate. Reaction R02764: (S)-Methylmalonyl-CoA + H2O <=> Methylmalonate + CoA [EC 3.1.2.17]. Enzyme: (S)-methylmalonyl-CoA hydrolase.
* L-Valine <=> 3-Methyl-2-oxobutanoic acid. Reaction R01214: L-Valine + 2-Oxoglutarate <=> 3-Methyl-2-oxobutanoic acid + L-Glutamate [EC 2.6.1.42, 2.6.1.6]. Catalysed by branched-chain amino acid aminotransferase (ilvE, K00826). Genes: human BCAT1, BCAT2; budding yeast BAT1, BAT2; Arabidopsis BCAT-1, BCAT-2, BCAT7, AT1G50110, BCAT3, ATBCAT-5; E. coli ilvE.
* 3-Methyl-2-oxobutanoic acid => 2-Methylpropanoyl-CoA. Reaction R07160: 3-Methyl-2-oxobutanoic acid + CoA + 2 Oxidized ferredoxin <=> 2-Methylpropanoyl-CoA + CO2 + 2 Reduced ferredoxin + H+ [EC 1.2.7.7]. Catalysed by 2-oxoisovalerate ferredoxin oxidoreductase alpha subunit (vorA, K00186); 2-oxoisovalerate ferredoxin oxidoreductase beta subunit (vorB, K00187); 2-oxoisovalerate ferredoxin oxidoreductase delta subunit (vorD, K00188); 2-oxoisovalerate/pyruvate ferredoxin oxidoreductase gamma subunit (vorG, porG, K00189).
* L-Valine <=> 3-Methyl-2-oxobutanoic acid. Reaction R01434: L-Valine + H2O + NAD+ <=> 3-Methyl-2-oxobutanoic acid + Ammonia + NADH + H+ [EC 1.4.1.23, 1.4.1.9]. Catalysed by leucine dehydrogenase (K00263); valine dehydrogenase (NAD+) (vdh, K00271).
* (R)-3-Amino-2-methylpropanoate <=> 2-Methyl-3-oxopropanoate. Reaction R02050: (R)-3-Amino-2-methylpropanoate + Pyruvate <=> 2-Methyl-3-oxopropanoate + L-Alanine [EC 2.6.1.40]. Catalysed by alanine-glyoxylate transaminase / (R)-3-amino-2-methylpropionate-pyruvate transaminase (AGXT2, K00827). Genes: human AGXT2; Arabidopsis AGT3, PYD4, AGT2.
* 2-Methyl-3-oxopropanoate => Propanoyl-CoA. Reaction R00922: 2-Methyl-3-oxopropanoate + CoA + NAD+ <=> Propanoyl-CoA + CO2 + NADH + H+ [EC 1.2.1.27]. Catalysed by malonate-semialdehyde dehydrogenase (acetylating) / methylmalonate-semialdehyde dehydrogenase (mmsA, iolA, K00140). Genes: human ALDH6A1; Arabidopsis ALDH6B2.
* L-Isoleucine => (S)-3-Methyl-2-oxopentanoic acid. Reaction R02197: L-Isoleucine + H2O + Oxygen <=> (S)-3-Methyl-2-oxopentanoic acid + Ammonia + Hydrogen peroxide [EC 1.4.3.2]. Catalysed by L-amino-acid oxidase (IL4I1, K03334). Genes: human IL4I1.
* (S)-3-Methyl-2-oxopentanoic acid => (S)-2-Methylbutanoyl-CoA. Reaction R08567: (S)-3-Methyl-2-oxopentanoic acid + CoA + 2 Oxidized ferredoxin <=> (S)-2-Methylbutanoyl-CoA + CO2 + 2 Reduced ferredoxin + H+ [EC 1.2.7.7]. Catalysed by 2-oxoisovalerate ferredoxin oxidoreductase alpha subunit (vorA, K00186); 2-oxoisovalerate ferredoxin oxidoreductase beta subunit (vorB, K00187); 2-oxoisovalerate ferredoxin oxidoreductase delta subunit (vorD, K00188); 2-oxoisovalerate/pyruvate ferredoxin oxidoreductase gamma subunit (vorG, porG, K00189).
* L-Isoleucine <=> (S)-3-Methyl-2-oxopentanoic acid. Reaction R02199: L-Isoleucine + 2-Oxoglutarate <=> (S)-3-Methyl-2-oxopentanoic acid + L-Glutamate [EC 2.6.1.42]. Catalysed by branched-chain amino acid aminotransferase (ilvE, K00826). Genes: human BCAT1, BCAT2; budding yeast BAT1, BAT2; Arabidopsis BCAT-1, BCAT-2, BCAT7, AT1G50110, BCAT3, ATBCAT-5; E. coli ilvE.
* L-3-Aminoisobutanoate <=> (S)-Methylmalonate semialdehyde. Reaction R04187: L-Alanine + (S)-Methylmalonate semialdehyde <=> Pyruvate + L-3-Aminoisobutanoate [EC 2.6.1.18]. Catalysed by beta-alanine--pyruvate transaminase (K00822).
* L-3-Aminoisobutanoate <=> (S)-Methylmalonate semialdehyde. Reaction R04188: L-3-Aminoisobutanoate + 2-Oxoglutarate <=> (S)-Methylmalonate semialdehyde + L-Glutamate [EC 2.6.1.22]. Catalysed by 4-aminobutyrate aminotransferase / (S)-3-amino-2-methylpropionate transaminase / 5-aminovalerate transaminase (gabT, K07250); 4-aminobutyrate aminotransferase / (S)-3-amino-2-methylpropionate transaminase (ABAT, K13524). Genes: human ABAT; budding yeast UGA1; E. coli gabT.
* Reaction R02663: 2-Methylpropanoyl-CoA <=> Branched chain fatty acid.
* Reaction R03175: (S)-2-Methylbutanoyl-CoA <=> Branched chain fatty acid.
* Reaction R04098: 3-Methylbutanoyl-CoA <=> Branched chain fatty acid.

[Other compounds on the map]
* Branched chain fatty acid (C05996)

[Modules]
* Leucine degradation, leucine => acetoacetate + acetyl-CoA (M00036)
* Propanoyl-CoA metabolism, propanoyl-CoA => succinyl-CoA (M00741)

[Network elements (human)]
* Branched-chain amino acids degradation 1 (N00832)
* Propanoyl-CoA metabolism (N00842)
* Leucine degradation (N00851)
* Valine degradation (N00852)
* Isoleucine degradation (N00856)
* Dihydrolipoamide dehydrogenase (N01616)
* Branched-chain amino acids degradation 2 (N01619)

[Related pathways]
* Citrate cycle (TCA cycle) (map00020)
* Pyrimidine metabolism (map00240)
* Valine, leucine and isoleucine biosynthesis (map00290)
* Biosynthesis of 12-, 14- and 16-membered macrolides (map00522)
* Propanoate metabolism (map00640)
* Terpenoid backbone biosynthesis (map00900)
* Biosynthesis of type II polyketide backbone (map01056)

[Cross-references]
* GO: 0006550 0006552 0006574
